# The Dual Ion Channel/Conductor (DICC) Family (TC 1.D.242)

Transporter Classification Database family. Class 1: Channels/Pores; subclass 1.D: Non-Ribosomally Synthesized Channels.

The Dual Ion Channel/Conductor (DICC) Family The development of energy-efficient and environmentally friendly lithium extraction techniques is essential to meet the growing global demand for lithium-ion batteries. Ma et al. 2023 have developed a dual-channel ion conductor membrane for a concentration-driven lithium-selective ion diffusion process. The membrane was based on a porous lithium-ion conductor, and its pores were modified with an anion-exchange polymer. Thus, the sintered lithium-ion conductors provided highly selective cation transport channels, and the functionalized nanopores with positive charges enabled the complementary permeation of anions to balance the transmembrane charges. As a result, the dual-channel membrane realized an ultrahigh Li+/Na+ selectivity of approximately 1389 with a competitive Li+ flux of 21.6 mmol.m-2.h(-1) in a diffusion process of the LiCl/NaCl binary solution, which was capable of further maintaining the high selectivity over 7 days of testing. Therefore, this work demonstrates the potential of the dual-channel membrane design for high-performing lithium extraction from aqueous resources with low energy consumption and minimal environmental impact ()Ma et al. 2023.